Dual role of the hexosamine biosynthetic pathway in cardiac physiology and pathophysiology
The dual role of the hexosamine biosynthetic pathway in cardiac physiology and pathophysiology. Megan Cairns, et al. Front Endocrinol (Lausanne). 2022;13:984342. PMC9637655, F3

Summary of HBP role on cardioprotection and pathological effects. LTCC, L-type calcium channel; HDAC4, histone deacetylase 4; NFAT - nuclear factor of activated T-cells; Xbp1, X-box binding protein 1; GLUT1/4, glucose transporter 1/4; AMPK, 5ʹ-adenosine monophosphate-activated kinase; FOXO - forkhead box transcription factors; HBP, hexosamine biosynthetic pathway; OGT, O-GlcNAc transferase; NOX4, NADPH oxidase 4; ATG4a, autophagy related 4A cysteine peptidase; Ogg1 - 8-Oxoguanine glycosylase; SNAP29, synaptosomal-associated protein 29; mTOR, mammalian target of rapamycin; DNA, deoxyribonucleic acid; REST, repressor element 1-silencing transcription factor; SMAD2, mothers against decapentaplegic homolog 2; CaMKII, calcium-calmodulin dependent protein kinase II eNOS, endothelial nitric oxide; ALDH2, aldehyde dehydrogenase 2; ROS, reactive oxygen species; EF, ejection fraction; CD36, cluster of differentiation 36; CPT1, carnitine palmitoyltransferase-1/2; FAO, fatty acid β-oxidation enzymes; VDAC, voltage-dependent anion channels; ATP, adenosine triphosphate; ADP, adenosine diphosphate. Created with BioRender.com .

Possible Homo sapiens genes, matched automatically to the figure's text: HDAC4, XBP1, NOX4, OGG1, MTOR, ATG4A, SNAP29, REST, SMAD2, ALDH2, CD36
Possible Mus musculus genes, matched automatically to the figure's text: Hdac4, Xbp1, Ogt, Nox4, Ogg1, Mtor, Atg4a, Snap29, Rest, Smad2, Aldh2, Cd36
